superpathway of cytosolic glycolysis (plants), pyruvate dehydrogenase and TCA cycle (part 3 of 3)

Organisms with evidence: Arabidopsis thaliana, Brassica napus, Brassica nigra, Brassica rapa, Cucumis sativus, Hevea brasiliensis, Musa acuminata, Nicotiana tabacum, Oryza sativa, Pisum sativum, Ricinus communis, Secale cereale, Solanum tuberosum, Spinacia oleracea, Triticum aestivum, Vigna radiata, Zea mays
Source: PlantCyc 17.0

Reaction steps (part 3 of 3):
16. acetyl-CoA + H2O + oxaloacetate => citrate + coenzyme A + H+ (EC 2.3.3.3, 2.3.3.16, 2.3.3.1; CITSYN-RXN)
   enzyme: citrate synthase [Arabidopsis thaliana], encoded by AT2G44350; located in mitochondrion; evidence: PMID 2491664, 10427772, 15157177, 18210371. Note: The mitochondrial isoform of citrate synthase is an important enzyme in the TCA cycle. It can also play a role in producing citrate for extrusion from the roots where it can help to improve phosphate uptake [PMID 2491664, 10427772]. Following the original cloning of the cDNA for this gene, it was overexpressed in cultured Daucus carota (carrot) cells. Increased citrate synthase activity was observed in cells expressing the citrate synthase gene compared to wild-type cells and cells transformed with a vector control. In these experiments, the specific activity of the Arabidopsis enzyme could not be measured separately from the endogenous carrot mitochondrial citrate synthase. But, in a cell culture expressing a high level of the Arabidopsis cDNA, the citrate synthase activity was 0.24 μmol (mg protein)-1 min^-1 compared to 0.12 μmol (mg protein)-1 min^-1 in the wild type cells. Proteomic experiments in Arabidopsis have demonstrated that this enzyme localizes in the mitochondria as would be expected for a TCA cycle participant [PMID 10427772, 11743115, 14671022]. However there is some evidence that it is associated with the cell wall fraction and could possibly be secreted. This might have interesting implications for rhizosphere organic acid excretion and phosphate uptake.
   enzyme: citrate synthase [Arabidopsis thaliana], encoded by AT3G58750; located in peroxisome
   enzyme: citrate synthase [Arabidopsis thaliana], encoded by AT2G42790; located in peroxisome; evidence: PMID 15923350. Note: Based on its peroxisomal localization and the phenotype of mutant plants, this protein is believed to function in fatty acid oxidation and not in the TCA cycle or glyoxylate metabolism.
   enzyme: citrate synthase [Daucus carota], encoded by CS; evidence: PMID 11100775. Note: The mitochodrial form of citrate synthase may play an important role in allowing carrot roots to produce and then secrete the organic acid citrate into the soil to improve phosphate uptake [PMID 11100775], Over-expression of this enzyme in Arabidopsis thaliana (Ws ecotype) results in a significant increase in citrate synthase activity. The protein can be detected in its mature form indicating that it has been processed and transported into the mitochondria.
17. citrate <=> cis-aconitate + H2O (EC 4.2.1.3; ACONITATEDEHYDR-RXN)
   enzyme: aconitase [Arabidopsis thaliana], encoded by ACO2 (AT4G26970); evidence: PMID 17013749. Note: ACO2 is an aconitase that can catalyze the conversion of citrate to D-threo-isocitrate through a cis-aconitate intermediate, based on the phenotype of reduced aconitase activity in an aco2 mutant. ACO2 may participate in the TCA cycle and other primary metabolic pathways and it is believed to accumulate in the mitochondria and the cytosol. aco2 mutants have an elevated level of transcripts for CSD2, which encodes a superoxide dismutase, and show enhanced tolerance to oxidative stress. Interestingly, one member of the aconitase family, ACO1, was shown to specifically bind to the 5' UTR of CSD2 in vitro.
   enzyme: aconitase [Arabidopsis thaliana], encoded by ACO3 (AT2G05710); evidence: PMID 17013749. Note: ACO3 is an aconitase that can catalyze the conversion of citrate to D-threo-isocitrate through a cis-aconitate intermediate, based on the phenotype of reduced aconitase activity in an aco3 mutant. ACO3 may participate in the TCA cycle and other primary metabolic pathways and it is believed to accumulate in the mitochondria and the cytosol. aco3 mutants have an elevated level of transcripts for CSD2, which encodes a superoxide dismutase, and show enhanced tolerance to oxidative stress. Interestingly, one member of the aconitase family, ACO1, was shown to specifically bind to the 5' UTR of CSD2 in vitro.
   enzyme: aconitase [Arabidopsis thaliana], encoded by ACO1 (AT4G35830); evidence: PMID 17013749. Note: ACO1 is an aconitase that can catalyze the conversion of citrate to D-threo-isocitrate through a cis-aconitate intermediate, based on the phenotype of reduced aconitase activity in an aco1 mutant. ACO1 may participate in the TCA cycle and other primary metabolic pathways and it is believed to accumulate in the mitochondria and the cytosol. Interestingly, ACO1 can specifically bind to the 5' UTR of CSD2, which encodes a superoxide dismutase, in vitro and can affect the levels of CSD2 transcript accumulation in vivo. Either through this mechanism or other undiscovered mechanisms, ACO1 appears to play a role in the response to oxidative stress in Arabidopsis thaliana.
18. cis-aconitate + H2O <=> D-threo-isocitrate (EC 4.2.1.3; ACONITATEHYDR-RXN)
   enzyme: aconitase [Arabidopsis thaliana], encoded by ACO2 (AT4G26970); evidence: PMID 17013749. Note: ACO2 is an aconitase that can catalyze the conversion of citrate to D-threo-isocitrate through a cis-aconitate intermediate, based on the phenotype of reduced aconitase activity in an aco2 mutant. ACO2 may participate in the TCA cycle and other primary metabolic pathways and it is believed to accumulate in the mitochondria and the cytosol. aco2 mutants have an elevated level of transcripts for CSD2, which encodes a superoxide dismutase, and show enhanced tolerance to oxidative stress. Interestingly, one member of the aconitase family, ACO1, was shown to specifically bind to the 5' UTR of CSD2 in vitro.
   enzyme: aconitase [Arabidopsis thaliana], encoded by ACO3 (AT2G05710); evidence: PMID 17013749. Note: ACO3 is an aconitase that can catalyze the conversion of citrate to D-threo-isocitrate through a cis-aconitate intermediate, based on the phenotype of reduced aconitase activity in an aco3 mutant. ACO3 may participate in the TCA cycle and other primary metabolic pathways and it is believed to accumulate in the mitochondria and the cytosol. aco3 mutants have an elevated level of transcripts for CSD2, which encodes a superoxide dismutase, and show enhanced tolerance to oxidative stress. Interestingly, one member of the aconitase family, ACO1, was shown to specifically bind to the 5' UTR of CSD2 in vitro.
   enzyme: aconitase [Arabidopsis thaliana], encoded by ACO1 (AT4G35830); evidence: PMID 17013749. Note: ACO1 is an aconitase that can catalyze the conversion of citrate to D-threo-isocitrate through a cis-aconitate intermediate, based on the phenotype of reduced aconitase activity in an aco1 mutant. ACO1 may participate in the TCA cycle and other primary metabolic pathways and it is believed to accumulate in the mitochondria and the cytosol. Interestingly, ACO1 can specifically bind to the 5' UTR of CSD2, which encodes a superoxide dismutase, in vitro and can affect the levels of CSD2 transcript accumulation in vivo. Either through this mechanism or other undiscovered mechanisms, ACO1 appears to play a role in the response to oxidative stress in Arabidopsis thaliana.
19. NAD+ + D-threo-isocitrate => 2-oxoglutarate + NADH + CO2 (EC 1.1.1.286, 1.1.1.41; ISOCITRATE-DEHYDROGENASE-NAD+-RXN)
   enzyme: NAD+-dependent isocitrate dehydrogenase regulatory subunit [Arabidopsis thaliana], encoded by IDH-I (AT4G35260); located in mitochondrion; evidence: PMID 17468208. Note: The IDH-I gene is predicted to encode a regulatory subunit of the mitochondrially-localized NAD+-dependent isocitrate lyase [PMID 17468208, 14671022]. idhi mutants have reduced levels of NAD+-dependent isocitrate lyase activity.
   enzyme: NAD+-dependent isocitrate dehydrogenase catalytic subunit [Arabidopsis thaliana], encoded by IDH-V (AT5G03290); located in mitochondrion; evidence: PMID 17468208, 16527867. Note: The IDH-V gene is predicted to encode a catalytic subunit of the mitochondrially-localized NAD+-dependent isocitrate dehydrogenase [PMID 17468208, 14671022]. idhv mutants have reduced levels of NAD+-dependent isocitrate dehydrogenase activity. In addition, IDH-V can functionally complement a yeast idh1 idh 2 NAD+-dependent isocitrate dehydrogenase mutant when co-expressed with an IDH regulatory subunit (IDH-I, IDH-II, or IDH-III).
   enzyme: NAD+-dependent isocitrate dehydrogenase regulatory subunit [Arabidopsis thaliana], encoded by IDH-II (AT2G17130); located in mitochondrion; evidence: PMID 16527867. Note: The IDH-II gene is predicted to encode a regulatory subunit of the mitochondrially-localized NAD+-dependent isocitrate dehydrogenase [PMID 17468208, 14671022]. idhii mutants have reduced levels of NAD+-dependent isocitrate dehydrogenase activity [PMID 17468208]. In addition, IDH-II can functionally complement a yeast idh1 idh 2 NAD+-dependent isocitrate dehydrogenase mutant when co-expressed with an IDH catalytic subunit (IDH-V or IDH-VI).
   enzyme: NAD+-dependent isocitrate dehydrogenase regulatory subunit [Arabidopsis thaliana], encoded by IDH-III (AT4G35650); located in mitochondrion; evidence: PMID 16527867. Note: The IDH-III gene encodes a regulatory subunit of the mitochondrially-localized NAD+-dependent isocitrate lyase based on its ability to functionally complement a mutation in the IDH1 gene from S.cerevisiae [PMID 16527867, 14671022]. Although IDH-III, IDH-I, and IDH-II are all believed to act as regulatory subunits of the NAD+-dependent isocitrate lyase, IDH-III appears to have the most restricted expression pattern and is found primarily in the pollen.
   enzyme: NAD+-dependent isocitrate dehydrogenase [Arabidopsis thaliana], encoded by IDH-V (AT5G03290) + IDH-II (AT2G17130); located in mitochondrion; evidence: PMID 16527867. Note: The mitochondrially-localized NAD+-dependent isocitrate dehydrogenase is a heteromeric complex in all species studied to date including yeast (S.cerevisiae), cows, pigs, tobacco Nicotiana tabacum, and Arabidopsis, though the subunit composition and stoichiometry of the complexes seem to differ between species [PMID 2198251, 16527867, 7287723, 4319243, 9881153]. The Arabidopsis complex appears to be similar to the yeast complex composed of IDH1 and IDH2 where one catalytic and one regulatory are required for activity [PMID 2198251, 16527867, 9881153]. Arabidopsis has three regulatory subunits (IDH-I, IDH-II, and IDH-III) plus two catalytic subunits (IDH-V and IDH-VI). Any of the six potential dimeric combinations of a regulatory and catalytic subunit can functionally complement the yeast idh1 idh2 double mutant, whereas none of the subunits alone have been shown to complement the double mutant. The representative IDH-II / IDH-V complex shown here contains two of the best-characterized subunits. The exact stoichiometry of the subunits in the complex is unknown and it remains possible that multimeric complexes containing one or more different catalytic and regulatory subunits together may also form in planta as suggested for tobacco [PMID 16527867, 9881153]. This enzyme complex is believed to function in the TCA cycle and may participate in nitrogen assimilation pathways as well [PMID 16527867, 17468208].
   enzyme: NAD+-dependent isocitrate dehydrogenase catalytic subunit [Arabidopsis thaliana], encoded by IDH-VI (AT3G09810); located in mitochondrion; evidence: PMID 16527867. Note: The IDH-VI gene is predicted to encode a catalytic subunit of the mitochondrially-localized NAD+-dependent isocitrate lyase [PMID 17468208, 14671022, 16527867]. Its ability to functionally complement an idh1 idh2 double mutant from S.cerevisiae when co-expressed with any of the regulatory subunits (IDH-I, IDH-II, or IDH-III) supports this enzymatic function for IDH-VI.
20. 2-oxoglutarate + coenzyme A + NAD+ => succinyl-CoA + CO2 + NADH (EC 1.2.1.105; 2OXOGLUTARATEDEH-RXN)
   no enzyme is linked to this step in the database
21. succinyl-CoA + ADP + phosphate <=> succinate + coenzyme A + ATP (EC 6.2.1.5; SUCCCOASYN-RXN)
   enzyme: succinyl-CoA synthetase [Glycine max], gene not recorded; evidence: PMID 564714. Note: An enzyme with succinyl-CoA synthetase activity was isolated from soybean (Glycine max) calli. The kinetic characteristics of the enzyme were assessed both on the free enzyme and a Sepharose-bound enzyme preparation. It was demonstrated that the bound enzyme could be stored at 4°C for three months, with only 25% decrease in activity. It was determined that binding of the enzyme to a solid support leads to a significant change in its behaviour.
22. an electron-transfer quinone + succinate [in] <=> an electron-transfer quinol + fumarate [in] (EC 1.3.5.1; RXN-14971)
   enzyme: succinate dehydrogenase [Arabidopsis thaliana], encoded by AT5G66760 + AT5G40650 + SDH3-2 (AT4G32210) + SDH4 (AT2G46505.1) + AT2G46390; located in mitochondrial inner membrane; evidence: PMID 15604729, 12374303. Note: In mitochondria, succinate is oxidized by the membrane-bound enzyme succinate dehydrogenase (complex II). This enzyme complex is composed of flavin adenine dinucleotide and iron-sulfur proteins. This complex which is not involved in the translocation of protons from the mitochondrial matrix to the intermembrane space, ultimately reduces ubiquinone into ubiquinol. The complex contains two major subcomplexes, the larger, water-soluble, complex contains two subunits: Fp and Ip. The Fp (flavor-iron-sulfur protein) subunit covalently binds FAD and has two iron-sulfur proteins of 2Fe-2S configuration called S1 and S2. The Ip subunit contains an iron-sulfur protein of 4Fe-4S configuration called S3. The other subcomplex is hydrophobic and consists of two small polypeptides. Electrons are transferred from FADH2 through S1, S2, S3 to ubiquinone. Complex II is tightly regulated and exists as an inactive form stabilized by binding of oxaloacetate. Incubation with either ATP or ubiquinol activates the enzyme. The inhibitor-binding site as well as the catalytic active site (succinate dehydrogenation) is contained in the larger subcomplex.

Genes (44): AT4G32840, AT5G56630, AT5G61580, AT4G26270, AT4G29220, AT3G55440, AT2G21170, GapCp-1, GapCp1, GapCp-2, AT3G26650, GAPC, NP-GAPDH, PGAM-i, AT2G36530, ENO1, AT1G74030, AT1G32440, AT3G25860, FUM2, pNAD-MDH, mMDH1, cMDH, cyMDH, PMDH1, mMDH2, PMDH2, AT2G44350, AT3G58750, AT2G42790, CS, ACO2, ACO3, ACO1, IDH-I, IDH-V, IDH-II, IDH-III, IDH-VI, AT5G66760, AT5G40650, SDH3-2, SDH4, AT2G46390
